O-Acetyl-ADP-ribose (cpd31260) in ModelSEED biochemistry

formula C17H23N5O15P2, charge -2, mass 601.0822; SMILES CC(=O)O[C@H]1C(O)O[C@H](COP(=O)([O-])OP(=O)([O-])OC[C@H]2O[C@@H](n3cnc4c(N)ncnc43)[C@H](O)[C@@H]2O)[C@H]1O; InChIKey BFNOPXRXIQJDHO-YDKGJHSESA-L

Synonyms: 2''-O-acetyl-ADP-ribose; 2''-O-acetyl-ADP-D-ribose; 2''-OAADPr; AADPR

KEGG C20658; MetaCyc CPD-14762; ChEBI 83767

Formed in:
- H2O + NAD + Acetylhistone <=> Nicotinamide + Histone-L-lysine + O-Acetyl-ADP-ribose (rxn40381)
- H2O + NAD + Acetylhistone <=> Nicotinamide + Protein lysine + O-Acetyl-ADP-ribose (rxn40382)
- H2O + NAD + Tubulin-acetyl-L-lysine <=> Nicotinamide + Protein-L-lysine + O-Acetyl-ADP-ribose (rxn42685, EC 2.3.1.cc)
- H2O + NAD + Tubulin-acetyl-L-lysine <=> Nicotinamide + BCCP-monomers + O-Acetyl-ADP-ribose (rxn43637)
- H2O + a [protein]-N6-[1,1-(5-adenosylyl-alpha-D-ribose-1,2-di-O-yl)ethyl]-L-lysine <=> Protein-L-lysine + O-Acetyl-ADP-ribose (rxn47774)
- H2O + NAD + N(6)-acetyl-L-lysyl-[protein] <=> Nicotinamide + O-Acetyl-ADP-ribose + L-lysyl-[protein] (rxn51762)
Consumed in:
- O-Acetyl-ADP-ribose <=> 3''-O-acetyl-ADP-ribose (rxn45551)
- H2O + O-Acetyl-ADP-ribose => Acetate + H+ + ADPribose (rxn45772)